Reaction: 2-oxoglutarate (MNXM1368744) + L-serine (MNXM737787) = 3-hydroxypyruvate (MNXM392) + L-glutamate (MNXM741173)
Mass and charge balanced.

The same reaction in each source database:
- MetaCyc: L-serine + 2-oxoglutarate = L-glutamate + 3-hydroxypyruvate
- ModelSEED: 2-Oxoglutarate + L-Serine = L-Glutamate + Hydroxypyruvate

Names: RXN-974.c; R_Rxn_mod_1_p; RXN-974; rxn1404_v

Source identifiers: MetaCyc RXN-974, ModelSEED rxn25799, ModelSEED rxn31551, ModelSEED rxn32469
MetaNetX MNXR122961
